Adenosylcobalamin biosynthesis in Treponema denticola (strain ATCC 35405 / DSM 14222 / CIP 103919 / JCM 8153 / KCTC 15104)

Class: Cofactor biosynthesis

Sub-pathway: cob(II)yrinate a,c-diamide from sirohydrochlorin (anaerobic route)
Step 6 of 10: Cobalt-precorrin-5B C(1)-methyltransferase, gene cbiD (TDE_1595), UniProt P61987, EC 2.1.1.195
  Co-precorrin-5B + S-adenosyl-L-methionine = Co-precorrin-6A + S-adenosyl-L-homocysteine [RHEA:26285]
  Function: Catalyzes the methylation of C-1 in cobalt-precorrin-5B to form cobalt-precorrin-6A.
  Evidence for the pathway: by sequence model

Sub-pathway: adenosylcobalamin from cob(II)yrinate a,c-diamide
Step 7 of 7: Adenosylcobinamide-GDP ribazoletransferase, gene cobS (TDE_2383), UniProt Q73K39, EC 2.7.8.26
  alpha-ribazole + adenosylcob(III)inamide-GDP = adenosylcob(III)alamin + GMP + H(+) [RHEA:16049]
  alpha-ribazole 5'-phosphate + adenosylcob(III)inamide-GDP = adenosylcob(III)alamin 5'-phosphate + GMP + H(+) [RHEA:23560]
  Cofactors: Mg(2+)
  Location: Cell inner membrane; Multi-pass membrane protein
  Function: Joins adenosylcobinamide-GDP and alpha-ribazole to generate adenosylcobalamin (Ado-cobalamin). Also synthesizes adenosylcobalamin 5'-phosphate from adenosylcobinamide-GDP and alpha-ribazole 5'-phosphate.
  Evidence for the pathway: by sequence model
